MNXR181841: aldehyde dehydrogenase [NAD(P)+]

Reaction: 19,22-octacosadienal (MNXM33799) + NADP(+) (MNXM5) + H2O (WATER) = octacosanoic acid (MNXM62506) + NADPH (MNXM738702)
Not balanced or not checked.
Compounds:
- 19,22-octacosadienal (MNXM33799; metacycM:CPD-8465), C28H52O, charge 0, SMILES CCCCC/C=C/C/C=C/CCCCCCCCCCCCCCCCCC=O
- NADP(+) (MNXM5; chebi:58349), C21H25N7O17P3, charge -3, SMILES NC(=O)C1=CC=C[N+]([C@@H]2O[C@H](COP(=O)([O-])OP(=O)([O-])OC[C@H]3O[C@@H](N4C=NC5=C4N=CN=C5N)[C@H](OP(=O)([O-])[O-])[C@@H]3O)[C@@H](O)[C@H]2O)=C1
- H2O (WATER; mnx:WATER), H2O, charge 0, SMILES [H]O[H]
- octacosanoic acid (MNXM62506; chebi:31001), C28H56O2, charge 0, SMILES CCCCCCCCCCCCCCCCCCCCCCCCCCCC(=O)O
- NADPH (MNXM738702; chebi:57783), C21H26N7O17P3, charge -4, SMILES NC(=O)C1=CN([C@@H]2O[C@H](COP(=O)([O-])OP(=O)([O-])OC[C@H]3O[C@@H](N4C=NC5=C4N=CN=C5N)[C@H](OP(=O)([O-])[O-])[C@@H]3O)[C@@H](O)[C@H]2O)C=CC1
EC numbers: 1.2.1.5 (aldehyde dehydrogenase [NAD(P)(+)])

The same reaction in each source database:
- ModelSEED rxn36527 (aldehyde dehydrogenase [NAD(P)+]; ALDEHYDE-DEHYDROGENASE-NADORNOP+-RXN.c.metaexp.CPD-7833_CPD-8465_NADP_NADPH; ALDH; aldehyde:NAD(P)+ oxidoreductase): H2O + NADP + 2 H+ + 19,22-octacosadienal = NADPH + montanate
